# GAL3ST4
Organism: Homo sapiens
Identifier: Q96RP7
Protein name: Galactose-3-O-sulfotransferase 4

Regulation collected from pathway and interaction resources:
- Binding partners, no direction known: XRCC6 [HPRD, SPIKE; PMID 16169070]

Intercellular roles and location: intracellular, transmembrane, transmembrane predicted